Calycosin <=> Rotenone
KEGG reaction R07744

Equation:
Calycosin <=> Rotenone

Compounds:
* Calycosin (C01562, C16H12O5)
* Rotenone (C07593, C23H22O6)

Substrate-product pairs:
* Calycosin / Rotenone (RC01879)

Pathways:
* Isoflavonoid biosynthesis (map00943)
* Biosynthesis of secondary metabolites (map01110)

Comment:
* unclear reaction
* multi-step reaction
* incomplete reaction
